Relations of Homo sapiens TFIP11 in Comparative Toxicogenomics Database, through Pathway Commons

TFIP11 is affected by 2-methylcholine [PMID 21179406]; Copper [PMID 24690739]; Delta(9)-tetrahydrocannabinol [PMID 15454482]; FR900359 [PMID 37730182]; acrolein [PMID 32699268]; alpha-pinene [PMID 32699268]; bisphenol A [PMID 25047013, 28505145, 31601247]; cadmium atom [PMID 35301059]; caffeine [PMID 35688186]; copper(II) oxide [PMID 22077320]; copper(II) sulfate [PMID 19549813]; coumarin [PMID 35688186]; diazinon [PMID 22964155]; disulfiram [PMID 24690739]; methyl methanesulfonate [PMID 23649840]; methylmercury chloride [PMID 28001369]; ozone [PMID 32699268]; valproic acid [PMID 25979313]; volatile organic compound [PMID 32699268]; zoledronic acid [PMID 20977926].